Taar1 (MGI:MGI:2148258)
Organism: Mus musculus
Type: Gene Ontology causal activity model

Annotated activities:
- Taar1 has G protein-coupled amine receptor activity [PMID 15718104]
- Taar1 acts causally upstream of or within adenylate cyclase-activating dopamine receptor signaling pathway [PMID 11459929]
- Taar1 acts causally upstream of or within G protein-coupled receptor signaling pathway [PMID 15718104]
- Taar1 has trace-amine receptor activity [PMID 11459929]
Other statements:
- Taar1 (located in membrane) [PMID 11459929]